Organism: Escherichia coli K-12

Components:
1. ftsE (Cell division ATP-binding protein FtsE, UniProt P0A9R7)
2. ftsX (Cell division protein FtsX, UniProt P0AC30)

EC: 3.6
Evidence: physical interaction evidence used in manual assertion (ECO:0000353); intact:EBI-21983468
References: PMID 18634750, PMID 31376483, PMID 10048040, PMID 22006326, PMID 14729705

Complex: FtsEX ABC cell division complex
Complex Portal accession: CPX-4602
Also called: FtsEX complex

Member of a small subclass of eukaryote-type (EK-type) ABC transporters that uses mechano-transmission to perform work in the periplasm rather than for transmembrane transport. Involved in the recruitment of proteins to the Z ring of the divisome by activating the membrane anchor protein ftsA (P0ABH0), thus ensuring the safe separation of daughter cells during division. Also participates in the activation and regulation of septal peptidoglycan (sPG) synthesis and is responsible for the activation of hydrolases which split sPG to form new cell poles by recruiting envC (P37690), the activator of the cell wall hydrolases amiA (P36548) and amiB (P26365), to the septum.

Properties: ATP-binding cassette (ABC) transporters are integral membrane proteins that usually act to actively transport molecules across the lipid membrane against a concentration gradient, using the energy derived from the hydrolysis of ATP. In the case of the FtsEX complex, conformational changes induced by cytoplasmic ftsE-mediated ATP hydrolysis drives FtsX regulation of amidase activation in the periplasm. Transmembrane-domain (TMD) containing proteins form the transport channel and consist of several membrane-spanning alpha-helices. Nucleotide binding domain (NBD) proteins bind and hydrolyse ATP inducing conformational changes in these proteins. An unusually large periplasmic loop of ftsX. FtsEX directly recruits envC to the septum..

Gene Ontology: plasma membrane protein complex (GO:0098797); ATPase complex (GO:1904949); ATPase activity (GO:0016887); ATP binding (GO:0005524); positive regulation of cell division (GO:0051781); division septum (GO:0000935); peptidoglycan turnover (GO:0009254); plasma membrane (GO:0005886)